Reactions of a pathway with the enzymes measured for them (part 2 of 2)
70. L-Ornithine <-> L-Ornithine
   enzyme (EC ): Arabidopsis thaliana BAC1 (Q84UC7); Homo sapiens SLC25A2 (Q9BXI2), SLC25A15 (Q9Y619); Rattus norvegicus
   (EC -): Rattus norvegicus
71. ATP + N-Acetyl-L-glutamate <-> ADP + N-Acetyl-L-glutamyl 5-phosphate
   acetylglutamate kinase (EC 2.7.2.8): Arabidopsis thaliana NAGK (Q9SCL7), GLB1 (Q9ZST4); Escherichia coli argB (P0A6C8); Pisum sativum
   activators (+): 2-Oxoglutarate
   inhibitors (-): Arginine
72. H+ + L-Arginine + NADPH + O2 <-> H2O + NADP+ + N-(omega)-Hydroxyarginine
73. H2O + L-Arginine <-> L-Ornithine + Urea
   arginase (EC 3.5.3.1): Bacillus brevis rocF (Q7M0Z3); Bacillus caldovelox rocF (P53608); Bos taurus ARG1 (Q2KJ64), ARG2 (Q58DL1); Cavia porcellus; Clarias batrachus; Gallus gallus; Genypterus maculatus; Glycine max; Helicobacter pylori HP_1399 (O25949); Homo sapiens ARG1 (P05089), ARG2 (P78540); Macaca fascicularis; Meriones shawi; Mus musculus Arg1 (Q61176); Neurospora crassa aga-1 (P33280); Oryza sativa; Plasmodium falciparum ARG (Q8WPZ7); Rana hexadactyla; Rattus norvegicus Arg2 (O08701), Arg1 (P07824); Saccharomyces cerevisiae CAR1 (P00812); Squalus acanthias; Sus scrofa ARG1 (Q95JC8); Xenopus laevis arg1 (P30759)
   guanidinobutyrase (EC 3.5.3.7): Tinca tinca
   activators (+): Co2+; Mn2+; Ni2+; TGF-beta
   inhibitors (-): (2S)-2-Amino-5-(4,5-dihydro-1H-imidazol-2-ylamino)pentanoic acid; Acetyl hydroxamate; Adenine; Adenosine; Borate; Cytidine; Cytosine; D-Arginine; Diethyl pyrocarbonate; Ethylenediaminetetraacetic acid; Guanidium chloride; Isoleucine; L-Citrulline; L-Isoleucine; L-Leucine; L-Lysine; L-Norvaline; L-Ornithine; L-Proline; L-Valine; Leucine; Lysine; N(omega)-Allyl-L-arginine; N(omega)-Hydroxy-L-arginine; N(omega)-Methoxy-L-arginine; N(omega)-amino-L-Arginine; N(omega)-methyl-L-Arginine; N-(omega)-Hydroxyarginine; N2-Bromoacetyl-L-ornithine; NH4+; Phosphate; Urate; Valine; delta-Guanidinovaleric acid; trans-Cyclohexyl-L-arginine
   cofactors: Mn2+
74. L-Arginine + O2 <-> H2O + CO2 + 4-Guanidinobutanamide
75. H+ + L-Arginine + NADPH + O2 <-> NADP+ + L-Citrulline + Nitric oxide
   nitric-oxide synthase (EC 1.14.13.39): Aiptasia pallida; Oncorhynchus mykiss nos2 (Q92091); Rattus norvegicus Nos1 (P29476), Nos3 (Q62600)
   nitric-oxide synthase [NAD(P)H] (EC 1.14.14.47): Bacillus subtilis nos (O34453)
   inhibitors (-): N(G)-Iminoethylornithine; N(G)-Nitro-L-arginine; N-Monomethyl-L-arginine; N-Nitroarginine methyl ester
   cofactors: 5,6,7,8-Tetrahydrofolate
76. ATP + L-Arginine <-> ADP + L-Arginine phosphate
   arginine kinase (EC 2.7.3.3): Fenneropenaeus chinensis Q4KY22; Frankliniella occidentalis; Limulus polyphemus P51541; Metapenaeus ensis B1PVZ9; Torpedo californica
   activators (+): 1,4-Dithiothreitol
   inhibitors (-): Phosphocreatine
77. L-Arginine + 4-Aminobutanoate <-> L-Ornithine + 4-Guanidinobutanoate
78. H2O + L-Arginine + O2 <-> NH3 + H2O2 + 5-Guanidino-2-oxopentanoate
   L-amino-acid oxidase (EC 1.4.3.2): Agkistrodon rhodostoma; Bungarus fasciatus; Daboia russelii G8XQX1; Naja kaouthia P0C2D4; Ophiophagus hannah
   cofactors: FAD
79. L-Arginine <-> CO2 + Agmatine
   arginine decarboxylase (EC 4.1.1.19): Avena sativa SPE1 (P22220); Chlamydophila pneumoniae aaxB (Q9Z6M7); Escherichia coli speA (P21170); Glycine max Q39827; Helicobacter pylori HP_0422 (O25176); Lathyrus sativus; Methanocaldococcus jannaschii pdaD (Q57764); Paramecium bursaria chlorella virus 1 A207R (Q84527); Persea americana Q8W2L5; Rattus norvegicus; Sulfolobus solfataricus SSO0536 (Q9UWU1); Trypanosoma brucei P07805; Vibrio vulnificus speA (Q8DA54)
   ornithine decarboxylase (EC 4.1.1.17): Leishmania donovani P27116; Mus musculus Odc1 (P00860); Trypanosoma brucei P07805
   inhibitors (-): 2-Nor-2-n-butylpyridoxal phosphate; 5-Deoxypyridoxal; Arcaine; Canavanine; Guanidine; Guanidinoacetate; K+; L-Argininic acid; L-Citrulline; L-Homoarginine; L-Lysine; L-Ornithine; L-alpha-Amino-beta-guanidopropionic acid; L-alpha-Amino-delta-guanidobutyric acid; L-alpha-Chloro-delta-guanidovaleric acid; Methylguanidine; N-Carbamoylputrescine; Na+; Putrescine; Pyridoxal; Spermidine; Spermine; Urea; alpha-Difluoromethylarginine
   cofactors: 2-Norpyridoxal phosphate; 6-Methylpyridoxal phosphate; Ca2+; Mg2+; Mn2+; Pyridoxal phosphate; omega-Methylpyridoxal phosphate
80. L-Arginine <-> L-Arginine
   enzyme (EC ): Arabidopsis thaliana BAC1 (Q84UC7); Gallus gallus SLC7A2 (B3TP03); Homo sapiens SLC3A2 (P08195), Slc3a2 (Q794F9), SLC7A6 (Q92536), SLC7A7 (Q9UM01); Mus musculus Slc7a7 (Q9Z1K8); Rattus norvegicus
   (EC -): Arabidopsis thaliana
   activators (+): Lipopolysaccharide
   inhibitors (-): L-Lysine; L-Ornithine; Nitrite
   cofactors: Na+
81. H2O + L-Arginine <-> NH3 + L-Citrulline
   arginine deiminase (EC 3.5.3.6): Mycoplasma arginini arcA (P23793); Mycoplasma arthritidis arcA (Q9RND4); Mycoplasma hominis arcA (P41141); Pseudomonas aeruginosa arcA (P13981); Trichomonas vaginalis
   protein-arginine deiminase (EC 3.5.3.15): Porphyromonas gingivalis PG_1424 (Q9RQJ2)
   inhibitors (-): 1,1,2,2-Tetramethylguanidine; 1,1-Dimethylguanidine; 1,2-Dimethylguanidine; Agmatine; Aminoguanidine; Arcaine; Ethylguanidine; Formylguanidine; Guanidine; Homoarginine; L-alpha-Aminobutyrate; Lysine; Methylguanidine; Nitroguanidine; O-Methyl-isourea; Zn2+
   cofactors: FAD; Riboflavin-5-phosphate
82. Putrescine + S-Adenosylmethioninamine <-> 5'-Deoxy-5'-(methylthio)adenosine + Spermidine
   spermidine synthase (EC 2.5.1.16): Brassica rapa subsp. pekinensis; Homo sapiens; Mammalia; Pyrococcus furiosus speE (Q8U4G1); Thermotoga maritima speE (Q9WZC2)
83. H2O + Creatine <-> Urea + Sarcosine
84. ATP + Creatine <-> ADP + Phosphocreatine
   creatine kinase (EC 2.7.3.2): Gallus gallus CKMT2 (P11009); Homo sapiens CKM (P06732), CKB (P12277); Oryctolagus cuniculus CKM (P00563)
85. H2O + 4-Guanidinobutanoate <-> Urea + 4-Aminobutanoate
   guanidinobutyrase (EC 3.5.3.7): Pseudomonas aeruginosa gbuA (Q9I3S3); Tinca tinca
   activators (+): L-Arginine
86. L-Proline + O2 + 2-Oxoglutarate <-> CO2 + Succinate + trans-4-Hydroxy-L-proline
   procollagen-proline dioxygenase (EC 1.14.11.2): Arabidopsis thaliana P4H1 (Q9ZW86)
   cofactors: Fe2+; L-Ascorbate
87. 2-Oxoglutarate + Putrescine <-> L-Glutamate + 4-Aminobutanal
88. 2-Oxoglutarate + N2-Succinyl-L-ornithine <-> L-Glutamate + N2-Succinyl-L-glutamate 5-semialdehyde
89. 2-Oxoglutarate + L-erythro-4-Hydroxyglutamate <-> L-Glutamate + D-4-Hydroxy-2-oxoglutarate
90. NAD+ + L-erythro-4-Hydroxyglutamate <-> NADH + H+ + H2O + L-4-Hydroxyglutamate semialdehyde
91. ATP + 2 H2O + N-Methylhydantoin <-> ADP + Phosphate + N-Carbamoylsarcosine
92. H2O + Urea-1-carboxylate <-> 2 CO2 + 2 NH3
93. N(omega)-(L-Arginino)succinate <-> L-Arginine + Fumarate
   argininosuccinate lyase (EC 4.3.2.1): Anas platyrhynchos ASL1 (P24057), ASL2 (P24058); Bos taurus ASL (Q3SZJ0); Chlamydomonas reinhardtii ARG7 (P22675); Homo sapiens ASL (P04424); Rattus norvegicus Asl (P20673); Sus scrofa
   inhibitors (-): Citrulline
94. H2O + O2 + D-Proline <-> NH3 + H2O2 + 2-Oxopentanoate
   D-amino-acid oxidase (EC 1.4.3.3): Cyprinus carpio Q6TGN2; Rattus norvegicus Dao (O35078); Sus scrofa DAO (P00371)
   glycine oxidase (EC 1.4.3.19): Bacillus subtilis thiO (O31616)
   cofactors: FAD
95. O2 + D-Proline <-> H2O2 + 1-Pyrroline-2-carboxylate
   D-amino-acid oxidase (EC 1.4.3.3): Rhodosporidium toruloides DAO1 (P80324)
   glycine oxidase (EC 1.4.3.19): Bacillus subtilis thiO (O31616)
96. L-Glutamine + D-Proline <-> Linatine
97. Carboxynorspermidine <-> CO2 + Bis(3-aminopropyl)amine
   carboxynorspermidine decarboxylase (EC 4.1.1.96): Vibrio vulnificus nspC (Q8D8D2)
   cofactors: Pyridoxal phosphate
98. H2O + O2 + N1-Acetylputrescine <-> NH3 + H2O2 + N4-Acetylaminobutanal
99. H2O + N1-Acetylputrescine <-> Acetate + Putrescine
100. N2-Succinyl-L-arginine <-> CO2 + 2 NH3 + N2-Succinyl-L-ornithine
101. 2 H2O + N2-Succinyl-L-arginine <-> CO2 + 2 NH3 + N2-Succinyl-L-ornithine
102. ATP + Guanidinoacetate <-> ADP + Phosphoguanidinoacetate
103. H2O + 5'-Deoxy-5'-(methylthio)adenosine <-> Adenine + 5-Methylthio-D-ribose
   methylthioadenosine nucleosidase (EC 3.2.2.16): Homo sapiens; Lupinus luteus MTAN (B6DX57)
   adenosylhomocysteine nucleosidase (EC 3.2.2.9): Escherichia coli mtnN (P0AF12)
   activators (+): Phosphate
   inhibitors (-): (S)-9-(2,3-Dihydroxypropyl)-adenine; 3-Deazaadenine; Adenosine 5'-carboxamide; Decoyinine; Erythro-9-(2-hydroxy-3-nonyl)adenine; S-Adenosyl-L-homocysteine; Sinefungin
104. ATP + L-Histidine + 4-Aminobutanoate <-> Diphosphate + AMP + Homocarnosine
   carnosine synthase (EC 6.3.2.11): Homo sapiens; Rattus norvegicus
105. Putrescine + Homospermidine <-> Putrescine + Homospermidine
   deoxyhypusine synthase (EC 2.5.1.46): Homo sapiens DHPS (P49366); Senecio vernalis DHS1 (Q9SC14)
   homospermidine synthase (spermidine-specific) (EC 2.5.1.45): Senecio vernalis P60038, HSS1 (Q9SC13)
106. Carbamoyl phosphate + Putrescine <-> Phosphate + N-Carbamoylputrescine
   putrescine carbamoyltransferase (EC 2.1.3.6): Enterococcus faecalis ptcA (Q837U7)
   ornithine carbamoyltransferase (EC 2.1.3.3): Escherichia coli; Pseudomonas syringae phaseolicola
   inhibitors (-): Arsenate; Diphosphate; N-(Phosphonoacetyl)-putrescine
107. H2O + O2 + Putrescine <-> NH3 + H2O2 + 4-Aminobutanal
   diamine oxidase (EC 1.4.3.22): Lathyrus cicera; Lens culinaris; Pisum sativum; Sus scrofa AOC1 (Q9TRC7)
   primary-amine oxidase (EC 1.4.3.21): Hyoscyamus niger; Nicotiana tabacum MPO1 (A4GZ88); Pisum sativum Q43077
   inhibitors (-): Tyramine
108. Putrescine + [eIF5A-precursor]-deoxyhypusine <-> Homospermidine + [eIF5A-precursor]-lysine
   deoxyhypusine synthase (EC 2.5.1.46): Homo sapiens DHPS (P49366)
109. H2O + O2 + Spermine <-> H2O2 + 3-Aminopropanal + Spermidine
   N1-acetylpolyamine oxidase (EC 1.5.3.13): Mus musculus Paox (Q8C0L6)
   With oxygen as acceptor (EC 1.5.3): Homo sapiens SMOX (Q9NWM0)
   spermine oxidase (EC 1.5.3.16): Ascaris suum; Homo sapiens PAOX (Q6QHF9); Zea mays
   cofactors: FAD
110. H2O + L-Glutamine <-> L-Glutamate + NH3
   glutaminase (EC 3.5.1.2): Arabidopsis thaliana ADCS (Q8LPN3); Aspergillus oryzae; Bacillus subtilis glsA2 (O07637), glsA1 (O31465), pdxS (P37527), pdxT (P37528); Escherichia coli ansB (P00805), glsA2 (P0A6W0), glmS (P17169), glsA1 (P77454); Homo sapiens GLS (O94925), GLS2 (Q9UI32); Lactococcus lactis pyrG (Q9CI75); Rattus norvegicus Gls2 (P28492); Saccharomyces cerevisiae SNO1 (Q03144), SNZ1 (Q03148)
   CTP synthase (EC 6.3.4.2): Escherichia coli pyrG (P0A7E5); Lactococcus lactis pyrG (Q9CI75)
   Pentosyltransferases (EC 2.4.2): Saccharomyces cerevisiae HIS7 (P33734)
   glutaminyl-tRNA synthase (glutamine-hydrolysing) (EC 6.3.5.7): Streptococcus pyogenes
   glutamin-(asparagin-)ase (EC 3.5.1.38): Acinetobacter glutaminasificans ansB (P10172)
   Ammonia-lyases (EC 2.4.2 4.3.1): Thermotoga maritima hisF (Q9X0C6), hisH (Q9X0C8)
   amidophosphoribosyltransferase (EC 2.4.2.14): Escherichia coli purF (P0AG16)
   activators (+): 1-(5'-Phosphoribosyl)-5-amino-4-imidazolecarboxamide; 5-(5-Phospho-D-ribosylaminoformimino)-1-(5-phosphoribosyl)-imidazole-4-carboxamide; ATP; D-erythro-1-(Imidazol-4-yl)glycerol 3-phosphate; GTP; L-Glutamyl-tRNA(Gln); N-(5'-Phospho-D-1'-ribulosylformimino)-5-amino-1-(5''-phospho-D-ribosyl)-4-imidazolecarboxamide; N-(hydroxyimino)-5-aminoimidazole-4-carboxamide; NH4+; Phosphate; Phosphoarabinitolyl-formimino-AICAR-phosphate
   inhibitors (-): Acivicin; Ampicillin; Bis-2-(5-phenylacetimido-1,2,4-thiadiazol-2-yl)ethyl sulfide; Mg2+; Mn2+; N-(5'-Phospho-D-1'-ribulosylformimino)-5-amino-1-(5''-phospho-D-ribosyl)-4-imidazolecarboxamide; Penicillin; Phosphate
   cofactors: Adenosine 5-O-(3-thiotriphosphate); UTP
111. L-Proline <-> D-Proline
   4-hydroxyproline epimerase (EC 5.1.1.8): Pseudomonas putida Pput_1285 (A5VZY6)
   proline racemase (EC 5.1.1.4): Trypanosoma cruzi PA45-A (Q4DA80), PA45-B (Q868H8)
   inhibitors (-): Pyrrole-2-carboxylate
112. L-Proline + NADP+ <-> H+ + NADPH + 1-Pyrroline-2-carboxylate
   1-pyrroline-2-carboxylate reductase [NAD(P)H] (EC 1.5.1.49): Agrobacterium tumefaciens Atu4676 (Q7CVK1); Bacillus cereus arcB (Q63FA5), BCE_0995 (Q73CR9), BC_0906 (Q81HB0); Bacillus thuringiensis arcB (Q6HMS8); Burkholderia ambifaria Bamb_3766 (Q0B953), Bamb_3547 (Q0B9S2); Burkholderia multivorans ocd (A9AKH1), ybiC (A9ALD3); Burkholderia pseudomallei Q3JFG0; Burkholderia thailandensis BTH_II1457 (Q2T596); Colwellia psychrerythraea lhpI (Q485R8); Paracoccus denitrificans Pden_1185 (A1B196); Pseudomonas aeruginosa lhpD (Q9I492); Pseudomonas fluorescens PFL_3547 (Q4KAT3), PFL_1416 (Q4KGT8); Rhodobacter sphaeroides; Roseobacter denitrificans RD1_0323 (Q16D96); Shewanella loihica Shew_2955 (A3QH73); Silicibacter pomeroyi SPO3821 (Q5LLV0); Sulfitobacter sp.
   pyrroline-2-carboxylate reductase (EC 1.5.1.1): Azospirillum brasilense lhpI (V5YW53)
   Delta1-piperideine-2-carboxylate reductase (EC 1.5.1.21): Pseudomonas aeruginosa lhpD (Q9I492)
113. NAD+ + L-Proline <-> NADH + H+ + 1-Pyrroline-2-carboxylate
   1-pyrroline-2-carboxylate reductase [NAD(P)H] (EC 1.5.1.49): Bacillus cereus arcB (Q63FA5), BCE_0995 (Q73CR9), BC_0906 (Q81HB0); Bacillus thuringiensis arcB (Q6HMS8); Burkholderia ambifaria Bamb_3766 (Q0B953); Burkholderia pseudomallei Q3JFG0; Burkholderia thailandensis BTH_II1457 (Q2T596); Colwellia psychrerythraea lhpI (Q485R8); Paracoccus denitrificans Pden_1185 (A1B196); Rhodobacter sphaeroides RSP_0854 (Q3IZJ8); Roseobacter denitrificans RD1_0323 (Q16D96); Shewanella loihica Shew_2955 (A3QH73); Silicibacter pomeroyi SPO3821 (Q5LLV0); Sulfitobacter sp.
   pyrroline-2-carboxylate reductase (EC 1.5.1.1): Azospirillum brasilense lhpI (V5YW53)
114. NAD+ + L-Proline <-> NADH + H+ + (S)-1-Pyrroline-5-carboxylate
   pyrroline-5-carboxylate reductase (EC 1.5.1.2): Arabidopsis thaliana PROC1 (P54904); Homo sapiens PYCR2 (Q96C36); Pisum sativum PROC (Q04708); Pseudomonas aeruginosa; Rattus norvegicus Pycr3 (Q5PQJ6), Pycr2 (Q6AY23)
   inhibitors (-): 3,5-Dichloropyridyl-aminomethylenebisphosphonic acid; NADP+
115. L-Proline + NADP+ <-> H+ + NADPH + (S)-1-Pyrroline-5-carboxylate
   pyrroline-5-carboxylate reductase (EC 1.5.1.2): Arabidopsis thaliana PROC1 (P54904); Homo sapiens PYCR2 (Q96C36); Pisum sativum PROC (Q04708); Pseudomonas aeruginosa; Rattus norvegicus
   inhibitors (-): 3,5-Dichloropyridyl-aminomethylenebisphosphonic acid
116. L-Glutamate 5-semialdehyde <-> H2O + (S)-1-Pyrroline-5-carboxylate
117. NAD+ + H2O + L-Glutamate 5-semialdehyde <-> NADH + H+ + L-Glutamate
   L-glutamate gamma-semialdehyde dehydrogenase (EC 1.2.1.88): Rattus norvegicus Aldh4a1 (P0C2X9)
118. Phosphate + NADP+ + L-Glutamate 5-semialdehyde <-> H+ + NADPH + L-Glutamyl 5-phosphate
   glutamate-5-semialdehyde dehydrogenase (EC 1.2.1.41): Pseudomonas aeruginosa
119. H+ + NADPH + O2 + 2 N-(omega)-Hydroxyarginine <-> NADP+ + 2 L-Citrulline + 2 Nitric oxide
120. H2O + Urea <-> CO2 + 2 NH3
   urease (EC 3.5.1.5): Canavalia ensiformis P07374; Enterobacter aerogenes ureC (P18314), ureB (P18315), ureA (P18316); Helicobacter pylori ureA (P14916), ureB (P69996); Lactobacillus fermentum; Oryza sativa; Streptococcus salivarius ureC (P50047), ureA (Q55053), ureB (Q55054)
   inhibitors (-): Mn2+
   cofactors: Ni2+
121. H2O + 4-Guanidinobutanamide <-> NH3 + 4-Guanidinobutanoate
122. H2O + Agmatine <-> NH3 + N-Carbamoylputrescine
   agmatine deiminase (EC 3.5.3.12): Enterococcus faecalis aguA (Q837U5); Pseudomonas aeruginosa
123. H2O + Agmatine <-> Urea + Putrescine
   arginase (EC 3.5.3.1): Rattus norvegicus Arg1 (P07824)
   agmatinase (EC 3.5.3.11): Arabidopsis thaliana ARGAH2 (Q9ZPF5)
124. NADP+ + trans-4-Hydroxy-L-proline <-> H+ + NADPH + L-1-Pyrroline-3-hydroxy-5-carboxylate
125. NAD+ + trans-4-Hydroxy-L-proline <-> NADH + H+ + L-1-Pyrroline-3-hydroxy-5-carboxylate
126. NADP+ + trans-4-Hydroxy-L-proline <-> H+ + NADPH + 4-Oxoproline
127. FAD + trans-4-Hydroxy-L-proline <-> FADH2 + L-1-Pyrroline-3-hydroxy-5-carboxylate
128. NAD+ + trans-4-Hydroxy-L-proline <-> NADH + H+ + 4-Oxoproline
129. trans-4-Hydroxy-L-proline <-> cis-4-Hydroxy-D-proline
   4-hydroxyproline epimerase (EC 5.1.1.8): Agrobacterium tumefaciens Atu4684 (A9CH01), Atu0398 (A9CKB4); Agrobacterium vitis Avi_0518 (B9JQV3); Bacillus cereus BCE_0994 (Q73CS0); Bacillus thuringiensis prdF (Q6HMS9); Brucella melitensis biotype 1 BMEI1586 (Q8YFD6); Burkholderia multivorans prdF (A9AKG8), prdF (A9AQW9); Burkholderia thailandensis BTH_II2067 (Q2T3J4); Chromobacterium violaceum CV_2826 (Q7NU77); Chromohalobacter salexigens Csal_2339 (Q1QV19); Labrenzia aggregata SIAM614_28492 (A0NXQ7); Labrenzia alexandrii SADFL11_2813 (B9R4E3); Ochrobactrum anthropi Oant_0439 (A6WW16), Oant_1111 (A6WXX7); Paracoccus denitrificans hypF (A1BBM5); Pseudomonas putida Pput_1285 (A5VZY6); Rhizobium etli RHE_CH00452 (Q2KD13); Rhizobium meliloti RB0260 (Q92WR9); Shewanella loihica Shew_2363 (A3QFI1); Streptosporangium roseum Sros_6004 (D2AV87); Xanthomonas campestris XCC2415 (Q8P833)
130. NAD+ + H2O + N2-Succinyl-L-glutamate 5-semialdehyde <-> NADH + H+ + N2-Succinyl-L-glutamate
131. D-4-Hydroxy-2-oxoglutarate <-> Pyruvate + Glyoxylate
   4-hydroxy-2-oxoglutarate aldolase (EC 4.1.3.16): Bos taurus HOGA1 (Q0P5I5)
132. H2O + N-Carbamoylsarcosine <-> CO2 + NH3 + Sarcosine
133. NAD+ + H2O + N4-Acetylaminobutanal <-> NADH + H+ + 4-Acetamidobutanoate
   aldehyde dehydrogenase (NAD+) (EC 1.2.1.3): Homo sapiens ALDH9A1 (P49189)
134. H2O + Homocarnosine <-> L-Histidine + 4-Aminobutanoate
   beta-Ala-His dipeptidase (EC 3.4.13.20): Homo sapiens CNDP1 (Q96KN2)
   activators (+): Cd2+
135. H2O + N-Carbamoylputrescine <-> CO2 + NH3 + Putrescine
   N-carbamoylputrescine amidase (EC 3.5.1.53): Arabidopsis thaliana CPA (Q8VYF5); Pseudomonas aeruginosa
136. O2 + cis-4-Hydroxy-D-proline <-> H2O2 + 1-Pyrroline-4-hydroxy-2-carboxylate
137. H2O + N2-Succinyl-L-glutamate <-> L-Glutamate + Succinate
138. H2O + 1-Pyrroline-4-hydroxy-2-carboxylate <-> 2-Oxo-4-hydroxy-5-aminovalerate
139. H2O + 1-Pyrroline-4-hydroxy-2-carboxylate <-> NH3 + 2,5-Dioxopentanoate
140. 1-Pyrroline-4-hydroxy-2-carboxylate <-> H2O + Pyrrole-2-carboxylate
141. H2O + Peptide <-> L-Proline + Peptide
142. 2 ATP + H2O + CO2 + NH3 <-> 2 ADP + Phosphate + Carbamoyl phosphate
   carbamoyl-phosphate synthase (ammonia) (EC 6.3.4.16): Homo sapiens CPS1 (P31327); Rattus norvegicus; Sus scrofa
   carbamoyl-phosphate synthase (glutamine-hydrolysing) (EC 6.3.5.5): Escherichia coli carB (P00968), carA (P0A6F1); Geobacillus stearothermophilus carA (P54324), carB (Q9ZB63)
   activators (+): N-Acetyl-L-glutamate
   cofactors: Mg2+
143. ATP + CO2 + NH3 <-> ADP + Carbamoyl phosphate
   carbamate kinase (EC 2.7.2.2): Enterococcus faecalis arcC1 (P0A2X7), arcC2 (P59625); Mycoplasma arthritidis
   cofactors: Mn2+

Pathway: Arginine and Proline metabolism (SABIO-RK).